Reaction: L-citrulline (MNXM732471) [side 1] + L-tryptophan (MNXM741553) [side 2] = L-citrulline (MNXM732471) [side 2] + L-tryptophan (MNXM741553) [side 1]
Mass and charge balanced. Transport between compartments.

The same reaction in each source database:
- BiGG: L-Citrulline [cytosol] + L-Tryptophan [extracellular] = L-Tryptophan [cytosol] + L-Citrulline [extracellular]

Names: Amino Acid-Polyamine-Organocation (APC)
EC numbers: 2.A.3.8.15
Source identifiers: BiGG r2061
MetaNetX MNXR105970
